PPQ1 (SGD:S000006100)
GO-CAM causal activity model. Organism: Saccharomyces cerevisiae S288C.

Annotated activities:
- PPQ1 acts in negative regulation of pheromone response MAPK cascade [mutant phenotype: PMID 24309106]
- PPQ1 has phosphoprotein phosphatase activity [direct assay: PMID 24309106]
Other statements:
- PPQ1 (located in cytoplasm) [high throughput direct assay: PMID 14562095]